Increase, Regenerative cell proliferation (tubular epithelial cells) leads to Increase, Hyperplasia (tubular epithelial cells)
Key event relationship 785, AOP-Wiki
Upstream event: Increase, Regenerative cell proliferation (tubular epithelial cells)
Downstream event: Increase, Hyperplasia (tubular epithelial cells)

Part of:
- Cytotoxicity leading to renal tubular adenomas and carcinomas (in male rat) (AOP 116)

Description:
Sustained regenerative cell proliferation directly leads to renal tubular hyperplasia.